Organism: Homo sapiens
Source: CollecTRI2
Regulator class: transcription cofactor
Content: signed links from curated resources and from text mining of abstracts (ExTRI2); counts in brackets are statements of an increase or a decrease

Activated targets (6):
- BCL2L12 (BCL2 like 12): ExTRI2 (3 up, 0 down); PMID 36271053
- CDK2 (cyclin dependent kinase 2): ExTRI2; PMID 36114296
- IL18 (interleukin 18): ExTRI2; PMID 33072119
- IL1B (interleukin 1 beta): ExTRI2; PMID 33072119
- NLRP3 (NLR family pyrin domain containing 3): ExTRI2; PMID 33072119
- RELA (RELA proto-oncogene, NF-kB subunit): ExTRI2; PMID 33072119

Repressed targets (4):
- AKT1 (AKT serine/threonine kinase 1): ExTRI2 (0 up, 2 down); PMID 37047027
- AR (androgen receptor): ExTRI2; PMID 25091737
- IL2 (interleukin 2): ExTRI2; PMID 2965730
- VIM (vimentin): ExTRI2 (0 up, 2 down); PMID 37047027

Regulator: BUD31 (BUD31 spliceosome associated protein)
